Glycyl-tRNA synthetase alpha subunit (glyQ, b3560, UniProt P00960); also called Glycine--tRNA ligase alpha subunit, GlyRS

Organism: Escherichia coli K-12 MG1655
EC: 6.1.1.14
Location: Cytoplasm
General function: Involved in nucleotide binding
Specific function: ATP + glycine + tRNA(Gly) = AMP + diphosphate + glycyl-tRNA(Gly)

Reactions
Adenosine triphosphate + Glycine + tRNA(Gly) <=> Adenosine monophosphate + Glycyl-tRNA(Gly) + Pyrophosphate
Adenosine triphosphate + Glycine + tRNA(Gly) <=> Adenosine monophosphate + Pyrophosphate + Glycyl-tRNA(Gly)
Glycine + Adenosine triphosphate + Hydrogen ion + tRNA(gly) => Adenosine monophosphate + Pyrophosphate + Glycyl-tRNA(Gly)
Adenosine triphosphate + Glycine + tRNA(Gly) => Adenosine monophosphate + Pyrophosphate + glycyl-tRNA(Gly)

Pathways
Aminoacyl-tRNA biosynthesis (ec00970)

Metabolites
Adenosine monophosphate; Adenosine triphosphate; Glycine; Hydrogen ion; Pyrophosphate

Gene Ontology
Component: cell part; cytoplasm; intracellular part
Function: adenyl nucleotide binding; adenyl ribonucleotide binding; aminoacyl-tRNA ligase activity; ATP binding; binding; catalytic activity; glycine-tRNA ligase activity; ligase activity; ligase activity, forming aminoacyl-tRNA and related compounds; ligase activity, forming carbon-oxygen bonds; nucleoside binding; nucleotide binding; purine nucleoside binding
Process: biosynthetic process; cellular macromolecule biosynthetic process; cellular macromolecule metabolic process; glycyl-tRNA aminoacylation; macromolecule biosynthetic process; macromolecule metabolic process; metabolic process; ncRNA metabolic process; RNA metabolic process; translation; tRNA aminoacylation; tRNA aminoacylation for protein translation; tRNA metabolic process

References
PMID 9278503, PMID 16738553, PMID 6290471, PMID 8041620, PMID 6309809